# Leap2
Organism: Mus musculus
Protein name: Liver-expressed antimicrobial peptide 2

Receptors in cell-cell communication lists:
1. Ghsr (Growth hormone secretagogue receptor type 1): listed by ConnectomeDB2025, LIANA mouse consensus; PMID 29233536
2. Ghrl (Appetite-regulating hormone): listed by OmniPath ligrecextra; inhibition